# compound 14 [PMID: 30925062]
Type: synthetic organic

Targets:
- ABCB1 [ABCB1] (inhibitor, competitive; pIC50 5.8; human; PMID 30925062)
- ABCB1 [ABCB1] (inhibitor, competitive; pIC50 6.2; human; PMID 30925062)
- ABCC1 [ABCC1] (inhibitor, competitive; pIC50 5.3; human; PMID 30925062)
- ABCG2 [ABCG2] (inhibitor, non-competitive; pIC50 5.6; human; PMID 30925062)